MNXR103413: Retinal dehydrogenase (NADPH)

Reaction: all-trans-retinal (MNXM1364167) + NADP(+) (MNXM5) + H2O (WATER) = all-trans-retinoate (MNXM1364381) + 2 H(+) (MNXM1) + NADPH (MNXM738702)
Mass and charge balanced.
Compounds:
- all-trans-retinal (MNXM1364167; chebi:17898), C20H28O, charge 0, SMILES CC1=C(/C=C/C(C)=C/C=C/C(C)=C/C=O)C(C)(C)CCC1
- NADP(+) (MNXM5; chebi:58349), C21H25N7O17P3, charge -3, SMILES NC(=O)C1=CC=C[N+]([C@@H]2O[C@H](COP(=O)([O-])OP(=O)([O-])OC[C@H]3O[C@@H](N4C=NC5=C4N=CN=C5N)[C@H](OP(=O)([O-])[O-])[C@@H]3O)[C@@H](O)[C@H]2O)=C1
- H2O (WATER; mnx:WATER), H2O, charge 0, SMILES [H]O[H]
- all-trans-retinoate (MNXM1364381; chebi:35291), C20H27O2, charge -1, SMILES CC1=C(/C=C/C(C)=C/C=C/C(C)=C/C(=O)[O-])C(C)(C)CCC1
- H(+) (MNXM1; mnx:PROTON), H, charge 1, SMILES [H+]
- NADPH (MNXM738702; chebi:57783), C21H26N7O17P3, charge -4, SMILES NC(=O)C1=CN([C@@H]2O[C@H](COP(=O)([O-])OP(=O)([O-])OC[C@H]3O[C@@H](N4C=NC5=C4N=CN=C5N)[C@H](OP(=O)([O-])[O-])[C@@H]3O)[C@@H](O)[C@H]2O)C=CC1

The same reaction in each source database:
- BiGG RADH2 (Retinal dehydrogenase (NADPH)): 2 H+ + Nicotinamide adenine dinucleotide phosphate - reduced + Retinoate = H2O H2O + Nicotinamide adenine dinucleotide phosphate + All-trans-Retinal
- VMH RADH2: Water + Nicotinamide adenine dinucleotide phosphate + retinal => 2 h + Nicotinamide adenine dinucleotide phosphate - reduced + all-trans-retinoate
